MNXR206058: reaction in the MetaNetX namespace

Reaction: NADH + H(+) + beta-D-fructuronic acid = Isohexonic acid + NAD(+)
Mass and charge balanced.
Compounds:
- NADH (MNXM10; chebi:57945), C21H27N7O14P2, charge -2, SMILES NC(=O)C1=CN([C@@H]2O[C@H](COP(=O)([O-])OP(=O)([O-])OC[C@H]3O[C@@H](N4C=NC5=C4N=CN=C5N)[C@H](O)[C@@H]3O)[C@@H](O)[C@H]2O)C=CC1
- H(+) (MNXM1; mnx:PROTON), H, charge 1, SMILES [H+]
- beta-D-fructuronic acid (MNXM731183; chebi:47949), C6H10O7, charge 0, SMILES O=C(O)[C@H]1O[C@](O)(CO)[C@@H](O)[C@@H]1O
- Isohexonic acid (MNXM1370429; chebi:192972), C6H12O7, charge 0, SMILES O=C(O)C(O)C(O)C(O)C(O)CO
- NAD(+) (MNXM8; chebi:57540), C21H26N7O14P2, charge -1, SMILES NC(=O)C1=CC=C[N+]([C@@H]2O[C@H](COP(=O)([O-])OP(=O)([O-])OC[C@H]3O[C@@H](N4C=NC5=C4N=CN=C5N)[C@H](O)[C@@H]3O)[C@@H](O)[C@H]2O)=C1

The same reaction in each source database:
- VMH MANAO: Nicotinamide adenine dinucleotide + D-Mannonate => h + Nicotinamide adenine dinucleotide - reduced + D-Fructuronate
- VMH TAGURr: Nicotinamide adenine dinucleotide + D-Altronate => h + Nicotinamide adenine dinucleotide - reduced + D-Tagaturonate
